NBPF9 (Homo sapiens): relations recorded in Comparative Toxicogenomics Database

NBPF9 is affected by 4,4'-sulfonyldiphenol [PMID 25912373]; Lactic Acid [PMID 30851411]; acrolein [PMID 32845096]; aflatoxin B1 [PMID 30157460]; aristolochic acid A [PMID 33212167]; doxorubicin [PMID 29803840]; ozone [PMID 32845096, 35430440]; pesticide [PMID 27406225].